dTDP-4-dehydro-6-deoxy-alpha-D-gulose 4-ketoreductase
EC 1.1.1.364
Class: Oxidoreductases > Acting on the CH-OH group of donors > With NAD+ or NADP+ as acceptor
Systematic name: dTDP-6-deoxy-alpha-D-allose:NAD(P)+ oxidoreductase
Also called: dTDP-4-dehydro-6-deoxygulose reductase; tylD (gene name); gerKI (gene name); chmD (gene name); mydI (gene name)

Reaction
  dTDP-6-deoxy-alpha-D-allose + NAD(P)+ = dTDP-4-dehydro-6-deoxy-alpha-D-gulose + NAD(P)H + H+

Reactions in KEGG
  dTDP-6-deoxy-D-allose + NAD+ <=> dTDP-4-oxo-6-deoxy-D-allose + NADH + H+ (R06438)
  dTDP-6-deoxy-D-allose + NADP+ <=> dTDP-4-oxo-6-deoxy-D-allose + NADPH + H+ (R10573)

Substrates
  dTDP-6-deoxy-alpha-D-allose; NAD+; NADP+

Products
  dTDP-4-dehydro-6-deoxy-alpha-D-gulose; NADH; NADPH; H+

Pathways
  Polyketide sugar unit biosynthesis (map00523)
  Metabolic pathways (map01100)
  Biosynthesis of secondary metabolites (map01110)

Comment
  The enzyme forms an activated deoxy-alpha-D-allose, which is converted to mycinose after attachment to the aglycones of several macrolide antibiotics, including tylosin, chalcomycin, dihydrochalcomycin, and mycinamicin II.

Orthologs
  dTDP-4-dehydro-6-deoxy-alpha-D-gulose 4-ketoreductase (tylD, gerKI, K13313)

History
  EC 1.1.1.364 created 2013

References
  Bate N and Cundliffe E. The mycinose-biosynthetic genes of Streptomyces fradiae, producer of tylosin. J Ind Microbiol Biotechnol 23:118-122 (1999) PMID:10510490
  Anzai Y et al. Organization of the biosynthetic gene cluster for the polyketide macrolide mycinamicin in Micromonospora griseorubida. FEMS Microbiol Lett 218:135-41 (2003) PMID:12583909
  Thuy TT et al. Biosynthesis of dTDP-6-deoxy-beta-D-allose, biochemical characterization of dTDP-4-keto-6-deoxyglucose reductase (GerKI) from Streptomyces sp. KCTC 0041BP. Glycobiology 17:119-26 (2007) PMID:17053005
  Kubiak RL et al. Structural and functional studies on a 3'-epimerase involved in the biosynthesis  of dTDP-6-deoxy-D-allose. Biochemistry 51:9375-83 (2012) PMID:23116432
